Pathway figure: Targeting metabolism and AMP-activated kinase with metformin to sensitize non-small cell lung cancer (NSCLC) to cytotoxic therapy: translational biology and rationale for current clinical trials
Paper: Targeting metabolism and AMP-activated kinase with metformin to sensitize non-small cell lung cancer (NSCLC) to cytotoxic therapy: translational biology and rationale for current clinical trials. Michael Troncone, et al. Oncotarget. 2017 Aug 22;8(34):57733-57754. PMC5593680, F1a
Candidate Homo sapiens genes, from OCR of the figure and alias matching: AKT3, ACACB, ACLY, PIK3R4, AKT1, AKT2, EGFR, PIK3CD, TSC1, PIK3CA, PIK3R5, SREBF2, EIF4EBP1, MAP2K1, PIK3CB, KRAS, MAPK3, RHEB, ACACA, PIK3R6, SCAP, PIK3R3, FAS, MAPK1, PIK3CG, RPTOR, BRAF, MAP2K2, MTOR, ARAF, RAF1, AKT1S1, FOXO3

Caption: A. The Epidermal Growth Factor Receptor (EGFR) activates signaling pathways that mediate, gene expression, protein and lipid synthesis, growth of cellular biomass and survival after cytotoxic therapy []. EGFR transduces signals through the well-described kinase pathways initiated by Ras, including the Raf/Mek/Erk and Phosphatidyl-inositol 3-kinase (PI3k)/Akt/mammalian Target of Rapamycin (mTOR). Akt activates mTOR through, i) phosphorylation and inhibition of Tuberous Sclerosis Complex 2 (TSC2), which inactivates the mTOR activating GTP-binding protein Rheb and/or ii) phosphorylation of PRAS40 a member of mTOR complex 1 (mTORC1) (one of the two functional complexes of mTOR that includes mLST8/Gbl and the scaffold protein Raptor []). mTORC1 promotes Cap-dependent gene expression and translation through phosphorylation-mediated activation of p70S6-kinase (p70s6k) and phosphorylation-mediated inhibition of translation initiation inhibitor eIF4E binding protein 1 (4EBP1) [, ]. The PI3k-mTOR pathway stimulates glucose uptake and de novo lipogenesis (DNL). Regulation of the latter is mediated at the transcriptional, translational and post-translational level. PI3k-Akt facilitate cleavage of Sterol Regulatory Element-Binding Proteins (SREBP) 1a, c and 2 [] which, translocate to nucleus to stimulate expression of lipogenic enzymes mediating both fatty acid and cholesterol synthesis. Transcription of ACLY, ACC1 and FASN is stimulated by the PI3k-Akt pathway through SREBPs [, ]. SREBP1a and 1c regulate genes involved in FA metabolism while SREBP2 regulates cholesterol synthesis genes []. B. Metabolic stress activates a metabolic stress response signals through mediators, such as Liver Kinase B 1 (LKB1), which phosphorylates and activates AMP-activated kinase (AMPK). AMPK suppresses mTOR activation through dual action to phosphorylate and enhance the activity of Tuberous Sclerosis Complex 1 and 2 (an inhibitor of mTOR) and through inhibitory phosphorylation of mTORC1 protein Raptor. Further, it suppresses lipogenic gene transcription through inhibitory SREBP phosphorylation that prevents cleavage and nuclear translocation to induce transcription. Genotoxic Stress induced by ionizing radiation activates the DNA Damage Response (DDR). Chromosomal damage is recognized by MRE11 complex and ATM, a key mediator of DDR, which phosphorylates histone H2Ax (γH2Ax), a step leading to recruitment of molecular DNA repair complexes at the sites of strand breaks. ATM induces p53 expression and phosphorylation and expression of the cyclin dependent kinase inhibitor p21cip1, which facilitates the G1-S and G2-M checkpoints. Further, p53 blocks lipogenic gene expression at the transcriptional level. In lung cancer cells ATM induction of p53-p21cip1 appears to be mediated through AMPK []. Genotoxic stress, such as radiation, induces in lung cancer cells and tumors sustained activation of the ATM-AMPK-p53-p21cip1 and suppression of the Akt-mTOR pathways [, , ].
